Ttpa, tocopherol (alpha) transfer protein (Rattus norvegicus)
============================================================

Lipid-related gene in the LIPID MAPS Proteome Database (LMP012528). Gene ID 25571. UniProt P41034.

Synonyms: TTP;
Map Location: 5q21
Summary: binds the vitamin tocopherol and enhances its transfer between separate membranes [RGD, Feb 2006]
Function: Binds alpha-tocopherol, enhances its transfer between separate membranes, and stimulates its release from liver cells. Binds both phosphatidylinol 3,4-bisphosphate and phosphatidylinol 4,5-bisphosphate; the resulting conformation change is important for the release of the bound alpha-tocopherol (By similarity)
Similarity: Contains 1 CRAL-TRIO domain. {ECO:0000255 PROSITE- ProRule:PRU00056}.
Subcellular Location: Cytoplasm.
Subunit: Monomer and homotetramer. Phosphatidylinol 4,5- bisphosphate binding induces the formation of homotetramers. Phosphatidylinol 3,4-bisphosphate is less efficient in inducing tetramerization (By similarity)
Tissue Specificity: Liver.
GO function: phosphatidylinositol-3,4-bisphosphate binding (ISS); phosphatidylinositol-4,5-bisphosphate binding (ISS); transporter activity (IEA); vitamin binding (IDA); vitamin E binding (IDA)
GO process: developmental process (IEP); embryonic placenta development (IEA); intermembrane transport (ISS); intracellular pH reduction (IDA); negative regulation of cell death (IDA); negative regulation of establishment of blood-brain barrier (IEA); response to nutrient (IEP); response to pH (IDA); response to toxic substance (IEA); vitamin E metabolic process (IDA); vitamin transport (ISS)
GO component: cytosol (IDA); late endosome (IDA)
Domains: CRAL-TRIO domain; CRAL/TRIO, N-terminal domain; Cellular retinaldehyde binding/alpha-tocopherol transport